Spro_1420 regulon
Erwinia carotovora subsp. atroseptica SCRI1043, RegPrecise 3

Biological process: Nitrogen metabolism
Regulator family: GntR/Others
Regulator locus tag: ECA2143
Regulog: Spro_1420 - Enterobacteriales
Regulator type: Transcription factor
Size: 11 genes in 2 operons
Method: comparative genomics reconstruction; positions are relative to the first gene's start codon

Regulated operons:
Operon ucaB-ucaA-Spro_1420-urtA-urtB-urtC-urtD-urtE
  Site: TCTTGTATACCAGA at -27 (score 5.4)
  ucaB (ECA2141): Allophanate hydrolase (EC 3.5.1.54)
  ucaA (ECA2142): Urea carboxylase (EC 6.3.4.6)
  Spro_1420 (ECA2143): Transcriptional regulator for urea utilization, GntR family
  urtA (ECA2144): Urea ABC transporter, urea binding protein UrtA
  urtB (ECA2145): Urea ABC transporter, permease protein UrtB
  urtC (ECA2146): Urea ABC transporter, permease protein UrtC
  urtD (ECA2147): Urea ABC transporter, ATPase protein UrtD
  urtE (ECA2148): Urea ABC transporter, ATPase protein UrtE
Operon ECA3956-ECA3955-ECA3954
  Site: TCTTGTGTACAAGA at -101 (score 5.3)
  ECA3956: ABC transporter substrate-binding protein
  ECA3955: ABC transporter protein, membrane protein
  ECA3954: ABC transporter ATP-binding protein
